Triacylglycerol (18:1(9Z)/18:1(9Z)/18:4(5Z,9Z,12Z,15Z)) (cpd30604) in ModelSEED biochemistry

Formed in:
- 1,2-Diacyl-sn-glycerol (1,2-di-(9Z)-octadecenoyl, 18:1(9Z)/18:1(9Z)) + coniferonyl-coa <=> CoA + Triacylglycerol (18:1(9Z)/18:1(9Z)/18:4(5Z,9Z,12Z,15Z)) (rxn34840)
Consumed in:
- H2O + Triacylglycerol (18:1(9Z)/18:1(9Z)/18:4(5Z,9Z,12Z,15Z)) <=> 1,2-Diacyl-sn-glycerol (1,2-di-(9Z)-octadecenoyl, 18:1(9Z)/18:1(9Z)) + coniferonic acid (18:4(5Z,9Z,12Z,15Z)) (rxn35134)